lactucaxanthin biosynthesis

Organisms with evidence: Lactuca sativa, Solanum lycopersicum
Source: MetaCyc

Identifier: PWY-5175
Pathway class: C40 Carotenoid Biosynthesis
Expected taxonomic range: Magnoliopsida

Reaction steps:
1. δ-carotene => ε-carotene (EC 5.5.1.18; RXN-8028)
   enzyme: δ-carotene ε-cyclase [Lactuca sativa], encoded by LCYe (Q9AXK7)
   enzyme: δ-carotene ε-cyclase [Solanum lycopersicum], encoded by CrtL-e (O65837)
2. ε-carotene + oxygen + a reduced unknown electron carrier => 3-hydroxy-ε,ε-carotene + H2O + an oxidized unknown electron carrier (EC 1.14.99.-; RXN-8030)
   enzyme: ε-carotene hydroxylase, gene not recorded
3. 3-hydroxy-ε,ε-carotene + oxygen + a reduced unknown electron carrier => lactucaxanthin + H2O + an oxidized unknown electron carrier (EC 1.14.99.-; RXN-8029)
   enzyme: ε,ε-carotene-3-diol hydroxylase, gene not recorded

Genes (2): LCYe, CrtL-e
